Ppfia2 (MGI:MGI:2443834)
GO-CAM causal activity model. Organism: Mus musculus.

Annotated activities:
- Ppfia2 has protein binding; input Syde1 [physical interaction: PMID 23791195]
- Ppfia2 has protein binding; input Ppfia2 [physical interaction: PMID 16186258]
- Ppfia2 has protein binding; input Erc2 [physical interaction: PMID 23791195]
- Ppfia2 has protein binding; input Cask [physical interaction: PMID 18054859]
- Ppfia2 has protein-containing complex binding [direct assay: PMID 23791195]
Other statements:
- Ppfia2 (located in synapse (part of brain)) [direct assay: PMID 16186258]